IFNGR1
Organism: Homo sapiens
Protein name: Interferon gamma receptor 1

Receptors in cell-cell communication lists:
- FCAR (Immunoglobulin alpha Fc receptor): listed by Cellinker (via LIANA)